palmitoleate biosynthesis II (plants and bacteria)

Organism: Arabidopsis thaliana
Source: AraCyc PMN 17

Identifier: PWY-5366
Pathway class: Palmitoleate Biosynthesis
Linked pathways: a palmitoleoyl-[acp] -> cis-vaccenate biosynthesis; a palmitoyl-[acp] -> palmitate biosynthesis II (type II fatty acid synthase)
References: PMID 9154992, 8294460, 7548115, 11170264, 16443825, 7929259

Summary:
Palmitoleate (16:1Δ9) is a common unsaturated fatty acid, found in bacteria, fungi [PMID 8294460], plants [PMID 7548115] and animals [PMID 14321753, 6030882]. It comprises from 10% to 65% of the seed oil of several plants. Palmitoleate can be formed directly from the saturated fatty acid palmitate by the action of Δ9 desaturase enzymes. Such enzymes have been reported from cyanobacteria [PMID 7929259, 10937442, 16689682, 17385315], fungi [PMID 2674136, 12055292], higher plants [PMID 12208502, 8861937], fish [PMID 11170264] and mammals [PMID 16443825]. Desaturase enzyme do not operate on a free acid substrate. Three types of desaturases are known, that act on acyl-CoA, acyl-[acp], and acyl-lipid conjugates, respectively. In many bacteria and some plants palmitoleate is derived from a palmitoyl-[acp], as shown in this pathway [PMID 9154992]. In mammals the enzyme acts only on CoA-derivatives [PMID 16443825], while in some plants and cyanobacteria the desaturase acts on fatty acids embedded within the structure of lipids [PMID 7929259] (see palmitoleate biosynthesis III (cyanobacteria)). For an alternative pathway for the biosynthesis of palmitoleate, found in the bacterium Escherichia coli, see palmitoleate biosynthesis I (from (5Z)-dodec-5-enoate).

Steps:
1. a palmitoyl-[acp] + 2 reduced ferredoxin [iron-sulfur] cluster + dioxygen + 2 H+ => a palmitoleoyl-[acp] + 2 oxidized ferredoxin [iron-sulfur] cluster + 2 H2O (EC 1.14.19.2; RXN-8389)
   no enzyme is linked to this step in the database
2. a palmitoleoyl-[acp] + H2O => palmitoleate + a soluble [acyl-carrier protein] + H+ (EC 3.1.2.14; RXN-9550)
   enzyme: palmitoleoyl-[acp] thioesterase, encoded by AT1G08510; located in plastid. Note: There are two families of acyl-ACP thioesterase in plants - fabA and fabB. Substrate specificity of these isoforms determines the chain length and level of saturated fatty acids in plants. The highest activity of fabA is with an oleoyl-[acp] (C18:1-[acp]). FatA has very low activities towards other acyl-[acp]s when compared with oleyl-[acp]. FatB has highest activity with a palmitoyl-[acp] (C16:0-[acp]). It also has significant high activity with an oleoyl-[acp], followed by a stearoyl-[acp] (C18:0-[acp]) and a palmitoleoyl-[acp] (C16:1-[acp]). Kinetics studies of the Arabidopsis FatA and FatB indicate that their substrate specificities with different acyl-[acp]s came from the Kcat values, rather than from Km. The Km values of the two isoforms with different substrates are similar, in the micromolar order. Domain swapping of FatA and FatB indicates the N-terminus of the isoforms determines their substrate specificities.
   enzyme: acyl-lipid thioesterase, encoded by AT1G68260, AT1G68280, AT1G35290
   enzyme: oleoyl-[acyl-carrier-protein] hydrolase, encoded by AT1G66550

Genes (7): FATB, AT1G68260, AT1G68280, WRKY67, AT1G35290, AT1G35250, FdC1
